Text mining of the figure suggests these Homo sapiens genes: RHOA, DIAPH1, CACTIN, SRF

Caption: Serum response factor pathway. Extracellular signals activate the MAPK/RAS/ERK or the RhoA signaling pathways. TCFs or MRTFs are recruited to SRF and modulate SRF-mediated transcriptional activity. SRF regulates β2 integrin inside-out activation and trafficking. DIAPH1, Diaphanous 1; ERK, extracellular signal-regulated kinase; MKL1, megakaryoblastic leukemia 1; MRTF, myocardin-related transcription factor; RAS/RAF, rat sarcoma virus oncogene; RhoA, Ras homolog family member A; SRF, serum response factor; TCF, ternary complex factor.
Paper: The regulatory role of serum response factor pathway in neutrophil inflammatory response. Ashley Taylor, et al. Curr Opin Hematol. ;22(1):67-73. PMC4374983, F1
Pathway figure: Serum response factor pathway
